iSF_1195: Nitrogen Metabolism
Organism: Shigella flexneri 2a str. 301
8 reactions and 13 genes.

reaction | equation | compartment | EC | gene rule | PMID
NADH:flavorubredoxin oxidoreductase | H+ + Nicotinamide adenine dinucleotide - reduced + 2 Nitric oxide => H2O + Nitrous oxide + Nicotinamide adenine dinucleotide | cytosol | 1.7.1.14 | SF2733 and ygbD | -
Nitrate reductase (Ubiquinol-8) | Nitrate [periplasm] + Ubiquinol-8 [cytosol] => H2O [periplasm] + Nitrite [periplasm] + Ubiquinone-8 [cytosol] | several | - | (napB and napA) and napC and napG and napH | -
Nitrite Reductase (Ubiquinole-8, periplasm) | 2 H+ [periplasm] + Nitrite [periplasm] + 3 Ubiquinol-8 [cytosol] => 2 H2O [periplasm] + Ammonium [periplasm] + 3 Ubiquinone-8 [cytosol] | several | - | nrfA and nrfB and nrfC and nrfD | -
Nitrite Reductase (Menaquinole-8, periplasm) | 2 H+ [periplasm] + 3 Menaquinol 8 [cytosol] + Nitrite [periplasm] => 2 H2O [periplasm] + 3 Menaquinone 8 [cytosol] + Ammonium [periplasm] | several | - | nrfA and nrfB and nrfC and nrfD | -
Nitrate reductase (Menaquinol-8) (periplasm) | Menaquinol 8 [cytosol] + Nitrate [periplasm] => H2O [periplasm] + Menaquinone 8 [cytosol] + Nitrite [periplasm] | several | 1.7.99.4 | (napB and napA) and napC | -
Nitric oxide dioxygenase | Nicotinamide adenine dinucleotide - reduced + 2 Nitric oxide + 2 O2 => H+ + Nicotinamide adenine dinucleotide + 2 Nitrate | cytosol | 1.14.12.17 | hmpA | -
Nitric oxide dioxygenase | Nicotinamide adenine dinucleotide phosphate - reduced + 2 Nitric oxide + 2 O2 => H+ + Nicotinamide adenine dinucleotide phosphate + 2 Nitrate | cytosol | 1.14.12.17 | hmpA | -
Ureidoglycolate hydrolase | H2O + 2 H+ + (-)-Ureidoglycolate => CO2 + Glyoxylate + 2 Ammonium | cytosol | 3.5.3.19, 3.5.1.116 | ybbT | -

Genes: SF2733, ygbD, napB, napA, napC, napG, napH, hmpA, nrfA, nrfB, nrfC, nrfD, ybbT